Reaction: glycocholate + H2O = cholate + glycine
Mass and charge balanced.
Compounds:
- glycocholate (MNXM1371202; chebi:29746), C26H42NO6, charge -1, SMILES C[C@H](CCC(=O)NCC(=O)[O-])[C@H]1CC[C@H]2[C@@H]3[C@H](O)C[C@@H]4C[C@H](O)CC[C@]4(C)[C@H]3C[C@H](O)[C@]12C
- H2O (WATER; mnx:WATER), H2O, charge 0, SMILES [H]O[H]
- cholate (MNXM1371683; chebi:29747), C24H39O5, charge -1, SMILES C[C@H](CCC(=O)[O-])[C@H]1CC[C@H]2[C@@H]3[C@H](O)C[C@@H]4C[C@H](O)CC[C@]4(C)[C@H]3C[C@H](O)[C@]12C
- glycine (MNXM29; chebi:57305), C2H5NO2, charge 0, SMILES [NH3+]CC(=O)[O-]

The same reaction in each source database:
- KEGG: Glycocholate + H2O <=> Cholic acid + Glycine
- MetaCyc: glycocholate + H2O => cholate + glycine
- Rhea: glycocholate + H2O = cholate + glycine
- SABIO-RK: H2O + Glycocholate = Glycine + 3alpha,7alpha,12alpha-Trihydroxy-5beta-cholanate
- ModelSEED: H2O + Glycocholate = Glycine + Cholate
- VMH: Water + glycocholate => h + Cholate + Glycine
- VMH: Water + glycocholate => Cholate + h + Glycine

Names: glycocholate amidohydrolase; Glycocholate amidohydrolase; 3alpha,7alpha,12alpha-trihydroxy-5beta-cholan-24-oylglycine amidohydrolase; R05835; bile salt hydrolase; choloylglycine hydrolase; choloyltaurine hydrolase; glycocholase
EC numbers: 3.5.1.24 (choloylglycine hydrolase)
Source identifiers: KEGG R05835, MetaCyc CHOLOYLGLYCINE-HYDROLASE-RXN, Rhea 19353, SABIO-RK 5426, ModelSEED rxn04068, VMH GCHOLAH, VMH GCHOLBHSe, VMH GCHOLBHSepp
MetaNetX MNXR149374
